Organism: Vibrio shilonii AK1
Source: RegPrecise 3
Regulator type: Transcription factor
Regulation mode: repressor
Size: 14 genes in 8 operons
Method: comparative genomics reconstruction; positions are relative to the first gene's start codon

Regulated operons:
- znuC-znuB. Site: GAAATGTTACATTATAACAATAA at -46 (score 6.6). Genes: znuC (VSAK1_08973): Zinc ABC transporter, ATP-binding protein ZnuC; znuB (VSAK1_08968): Zinc ABC transporter, inner membrane permease protein ZnuB.
- znuC-znuB. Site: GTTATGTTATAACATAACTTTTA at -102 (score 6.3). Genes: znuC (VSAK1_17572): Zinc ABC transporter, ATP-binding protein ZnuC; znuB (VSAK1_17577): Zinc ABC transporter, inner membrane permease protein ZnuB.
- rpmE2-rpmJ2. Site: GCAATGTTATAACATAACAATTA at -31 (score 6.5). Genes: rpmE2 (VSAK1_20814): LSU ribosomal protein L31p; rpmJ2 (VSAK1_20809): LSU ribosomal protein L36p.
- ribA. Site: TAATTGTTATAATATAACAATTA at -91 (score 6.6). Genes: ribA (VSAK1_04575): GTP cyclohydrolase II (EC 3.5.4.25).
- znuA. Site: TTATTGTTATAATGTAACATTTC at -58 (score 6.4). Genes: znuA (VSAK1_08978): Zinc ABC transporter, periplasmic-binding protein ZnuA.
- znuA. Site: GTTATGTTATAACATAACAATTG at -64 (score 6.5). Genes: znuA (VSAK1_17567): Zinc ABC transporter, periplasmic-binding protein ZnuA.
- zbp. Site: GATTTGTTATAACATAACAAATC at -391 (score 5.9). Genes: zbp (VSAK1_01829): Predicted zinc-binding protein.
- zbp-VV1_0719-VC2554-VC2555. Site: GATTTGTTATAACATAACAAATC at -391 (score 5.9). Genes: zbp (VSAK1_01829): Predicted zinc-binding protein; VV1_0719 (VSAK1_01824): ABC-type antimicrobial peptide transport system, ATPase component; VC2554 (VSAK1_01819): ABC-type antimicrobial peptide transport system, permease component; VC2555 (VSAK1_01814): FIG003461: hypothetical protein.

Regulon: Zur regulon
Biological process: Zinc homeostasis
Effector: Zinc ion, (Zn2+)
Regulator family: FUR
Regulator locus tag: VSAK1_17587, VSAK1_13846
Regulog: Zur - Vibrionales
